SEF1 regulon (part 2 of 5)
Candida albicans SC5314, YEASTRACT+

Systematic name: CR_02190C_A
Product: Sef1p
Targets: 5720 genes: 47 with DNA binding evidence, 5720 with expression evidence, 47 with both
Sign: positive means that the factor raises the gene's expression

C6_00690W_A, C6_00700C_A, C6_00710W_A, C6_00730W_A, C6_00760W_A, C6_00770C_A, C6_00800C_A, C6_00890W_A, C6_00900C_A, AIP5, C6_00920W_A, C6_00940C_A, C6_00980C_A, AEP1, C6_01050W_A, C6_01080C_A, C6_01090C_A, C6_01120C_A, C6_01200W_A, C6_01210W_A, C6_01300W_A, C6_01330C_A, C6_01340C_A, C6_01350W_A, C6_01380C_A,
C6_01450C_A, C6_01460C_A, C6_01490C_A, C6_01590W_A, C6_01620W_A, C6_01750C_A, C6_01850W_A, C6_01920C_A, C6_01940W_A, C6_01950C_A, C6_01980C_A, C6_02030C_A, SLM2, C6_02090C_A, C6_02140W_A, C6_02150C_A, C6_02160W_A, C6_02180W_A, C6_02190C_A, C6_02200C_A, C6_02310W_A, C6_02410W_A, C6_02470W_A, C6_02480W_A, C6_02490C_A,
C6_02530C_A, C6_02540C_A, C6_02580W_A, C6_02640C_A, C6_02650C_A, C6_02660C_A, C6_02680W_A, C6_02720C_A, C6_02740W_A, C6_02790C_A, C6_02800W_A, C6_02810C_A, C6_02880W_A, C6_02900C_A, C6_02930W_A, C6_02960W_A, C6_02970C_A, C6_02980C_A, C6_02990W_A, C6_03000C_A, C6_03040C_A, C6_03130W_A, C6_03150C_A, C6_03180C_A, C6_03220W_A,
C6_03260W_A, C6_03290W_A, C6_03300C_A, C6_03310W_A, C6_03330C_A, C6_03370W_A, C6_03380W_A, C6_03390W_A, C6_03430C_A, C6_03460W_A, C6_03520C_A, C6_03530C_A, C6_03590C_A, C6_03620C_A, C6_03730C_A, C6_03740W_A, C6_03780C_A, C6_03800C_A, PHO80, C6_03820C_A, C6_03910C_A, C6_03950C_A, C6_03960W_A, C6_04050W_A, C6_04060W_A,
C6_04080W_A, C6_04100W_A, C6_04110W_A, C6_04180W_A, C6_04190C_A, C6_04250W_A, C6_04280W_A, C6_04290W_A, C6_04300W_A, C6_04340W_A, C6_04370W_A, C6_04420W_A, C6_04440C_A, C6_04450W_A, C6_04470C_A, C6_04480C_A, C6_04510C_A, C6_04530C_A, C6_04550C_A, C6_04560W_A, C6_04650W_A, C7_00300W_A, C7_00350C_A, MCP1, C7_02600C_A,
C7_02610C_A, C7_04310C_A, C7_04340C_A, CAN3, CDC37, CDC39, CDC50, CDL1, CHC1, CHK1, CHT3, CIRT4B, COQ3, COX1, CPH2, CRD2, CRZ2, CR_00010C_A, CR_00290W_A, CR_02770C_A, YBH3, CR_06930W_A, CR_07160C_A, CR_09140C_A, CR_09830W_A,
CST5, CTA1, CTA2, CTA24, CWH8, DBR1, DNA2, DOG1, ECM331, ECM42, EXO84, FAD2, FAT1, FCA1, FET34, FET99, FGR17, FGR41, FGR47, FMP27, FPG1, FRP6, GLC3, GLE2, GLO2,
GLX3, GPD2, GPX2, GRP2, HAK1, HAL21, HAT2, HCH1, HEM4, HET1, HOC1, HPA2, HXK1, HYM1, IFA14, IFD6, ILS1, IPL1, ISA1, KIC1, KRE1, LIP4, LYS14, MCR1, MDL2,
MDR1, MED19, MIF2, MOB1, MRV1, NAB3, NAG1, NAG6, NHX1, NIP7, NUP82, ORM1, OYE2, PBP2, PEP3, PEX17, PEX7, PGA13, PGA25, PGA45, PKH3, PLB2, POP2, POP4, POX1,
PRP45, PSA2, PTK2, QCR7, QDR2, RAD18, RAD52, RAV2, RCN1, RER2, RHR2, RIM9, RNR3, RPL10A, RPL23A, RPL25, RPL32, RPN4, RTA4, RVS167, SAC6, SAL6, SAP4, SAP5, SAR1,
SBA1, SCW11, SEC12, SEC20, SEC27, SEC5, SEC8, SEC9, SEF2, SHE3, SKI8, SLY41, SMP2, SNF4, SNM1, SRO77, SSK1, STE23, STV1, SUR7, SWD3, TEL1, TLO1, TLO10, TLO11,
TLO13, TLO16, TLO34, TLO5, TLO7, TLO8, TLO9, TPK1, TRY5, TSM1, UCF1, VID27, VPS15, VPS22, VPS51, WH11, YAE1, YHM2, YOR1, ZCF18, ZCF5, ZCF6, tR(ACG)2

RNA-seq analysis - WT vs TF Deletion (indirect evidence; PMID 35107339). Strain pcz1. Condition: Grown overnight in a complete minimal medium minus uridine (CM-U) at 25°C. The cultures were treated with a vehicle control (100% ethanol). After 30 min of treatment, cells were harvested and frozen in RNAlater.Transcription factor gene deletion. Genes negatively regulated (564):
ACF2, ADAEC, ADE13, ADE17, ADE2, ADE5,7, ADE6, ADE8, ADH5, ADK1, VIP1, AHP1, AIP2, ALG2, ALS2, ALS4, ALS6, ALS9, AMO2, AMS1, APA2, APS3, ARC18, ARD, ARH2,
ARO10, ARP4, ASG7, ASR1, ASR2, ATC1, ATF1, ATG15, ATM1, AYR2, BET2, BLP1, BMT4, BMT6, BMT9, BRG1, C1_00030C_A, C1_00880W_A, C1_01210W_A, C1_01900C_A, C1_02020W_A, C1_02940C_A, C1_03430W_A, C1_04430C_A, C1_05490C_A,
C1_06190C_A, C1_06390W_A, NAA20, C1_08040W_A, C1_08340C_A, C1_08350C_A, C1_08680C_A, C1_10280C_A, C1_10730W_A, C1_11260C_A, C1_11290W_A, C1_11610C_A, C1_11690W_A, C1_12370W_A, C1_12400C_A, C1_12710C_A, C1_13270W_A, C1_14030W_A, C1_14060W_A, C1_14200W_A, C1_14250C_A, C2_00290W_A, C2_00420W_A, C2_00510W_A, C2_00550W_A,
C2_00770W_A, C2_01040W_A, C2_01920C_A, C2_02420C_A, SDH8, C2_03260W_A, C2_03460C_A, C2_03630W_A, C2_04110W_A, PPX1, C2_06430C_A, C2_06490W_A, C2_06570C_A, C2_07630C_A, C2_07980W_A, C2_08830W_A, C2_08850C_A, FPK1, C2_10870W_A, C3_00050C_A, C3_00360W_A, C3_01130C_A, C3_01280W_A, C3_01820W_A, C3_01900C_A,
C3_02140C_A, C3_03020W_A, C3_03510C_A, C3_04460W_A, C3_06040W_A, C3_06110C_A, TAF12, C3_06860C_A, C3_07070C_A, C3_07430W_A, C3_07670W_A, C4_00060W_A, C4_00080C_A, C4_01230C_A, C4_01300W_A, C4_02740W_A, C4_03090W_A, C4_03200C_A, C4_03530W_A, C4_03600C_A, C4_03720C_A, C4_04160W_A, C4_04280C_A, C4_04600C_A, C4_04720W_A,
C4_05400C_A, C4_05620C_A, C4_05730W_A, C4_05850C_A, C4_05900C_A, C4_06940C_A, C4_07010C_A, C5_00100C_A, C5_01200W_A, C5_01960C_A, SRG1, C5_02450W_A, C5_03870C_A, C5_03980W_A, C5_04170W_A, C5_04470C_A, C5_04870W_A, C5_05440C_A, C5_05510C_A, C6_00080C_A, C6_00090W_A, RHT1, C6_00120W_A, C6_00180C_A, C6_00190W_A,
NUO3, C6_00210W_A, C6_00220C_A, C6_00230W_A, C6_00240C_A, C6_00250W_A, C6_00260W_A, C6_00270W_A, C6_00290W_A, C6_00310W_A, OCT1, C6_00360C_A, C6_00390W_A, C6_00400C_A, C6_00430C_A, C6_00490W_A, C6_00500C_A, C6_00540W_A, C6_00560W_A, C6_00630W_A, C6_00640C_A, C6_00660C_A, C6_00680C_A, C6_00700C_A, C6_00710W_A,
C6_00730W_A, C6_00760W_A, C6_00770C_A, C6_00800C_A, C6_00890W_A, C6_00900C_A, AIP5, C6_00920W_A, C6_00930C_A, C6_00940C_A, C6_00980C_A, AEP1, C6_01050W_A, C6_01080C_A, C6_01090C_A, C6_01120C_A, C6_01200W_A, C6_01210W_A, C6_01220C_A, C6_01300W_A, C6_01330C_A, C6_01340C_A, C6_01370W_A, C6_01380C_A, C6_01420C_A,
C6_01450C_A, C6_01460C_A, C6_01470W_A, C6_01480W_A, C6_01490C_A, C6_01520W_A, C6_01560W_A, C6_01590W_A, C6_01620W_A, GBU1, C6_01750C_A, C6_01850W_A, C6_01880W_A, C6_01920C_A, C6_01940W_A, C6_01950C_A, C6_01960W_A, C6_02020C_A, C6_02030C_A, SLM2, C6_02110W_A, C6_02140W_A, C6_02160W_A, C6_02180W_A, C6_02190C_A,
C6_02200C_A, C6_02210W_A, C6_02280W_A, C6_02300C_A, C6_02310W_A, C6_02410W_A, C6_02450W_A, C6_02470W_A, C6_02480W_A, C6_02490C_A, C6_02530C_A, C6_02540C_A, C6_02580W_A, VPS9, C6_02640C_A, C6_02650C_A, C6_02660C_A, C6_02680W_A, C6_02720C_A, C6_02740W_A, C6_02790C_A, C6_02800W_A, C6_02930W_A, C6_02940C_A, C6_02950C_A,
C6_02960W_A, C6_02970C_A, C6_02980C_A, C6_02990W_A, C6_03000C_A, C6_03040C_A, C6_03050C_A, C6_03130W_A, C6_03150C_A, C6_03180C_A, C6_03240W_A, C6_03260W_A, C6_03290W_A, C6_03300C_A, C6_03310W_A, C6_03320W_A, C6_03330C_A, C6_03360C_A, C6_03370W_A, C6_03420W_A, C6_03430C_A, C6_03460W_A, C6_03470W_A, C6_03520C_A, C6_03530C_A,
C6_03540W_A, CCZ1, C6_03590C_A, C6_03620C_A, C6_03740W_A, C6_03780C_A, C6_03800C_A, PHO80, C6_03820C_A, C6_03880W_A, C6_03910C_A, C6_03950C_A, C6_03960W_A, C6_04050W_A, C6_04060W_A, C6_04080W_A, C6_04100W_A, C6_04110W_A, C6_04120C_A, C6_04190C_A, C6_04230W_A, C6_04250W_A, C6_04280W_A, C6_04340W_A, C6_04370W_A,
C6_04400W_A, C6_04420W_A, C6_04440C_A, C6_04450W_A, C6_04470C_A, C6_04480C_A, C6_04510C_A, C6_04550C_A, C6_04560W_A, C6_04650W_A, C7_00140C_A, C7_00300W_A, C7_00450C_A, C7_02600C_A, C7_02610C_A, C7_02780W_A, C7_03280C_A, C7_04240C_A, C7_04310C_A, C7_04340C_A, CAF16, CAN2, CAN3, CBP1, CDC14,
CDC20, CDC37, CDC39, CDC50, CDC73, CHC1, CHK1, CIP1, CIRT4B, COQ3, COX15, CR_00130C_A, CR_00710C_A, CR_01320C_A, CR_02770C_A, CR_02880W_A, CR_03330W_A, CR_03560W_A, CR_03740C_A, CR_04460C_A, CR_04850C_A, CR_04860C_A, CR_04880W_A, SAP155, CR_05750W_A,
CR_05960W_A, CR_06270W_A, CR_06500C_A, YBH3, CR_06650C_A, CR_06770C_A, CR_06790C_A, CR_06820W_A, CR_06930W_A, CR_07340C_A, CR_07480W_A, CR_08040W_A, CR_09140C_A, CR_09530C_A, CR_09750C_A, CR_10000C_A, CR_10040W_A, CSH1, CST5, CTA1, CTA2, CTA24, CTA26, CTF5, DAC1,
DAP1, DBR1, DDI1, DEF1, DNA2, DOG1, DPM2, DUO1, EAF6, ECM4, ESS1, EXO84, FAT1, FET3, FET99, FGR17, FGR47, FGR51, FLO8, FMP27, FPG1, FRP6, GCV1, GLC3, GLE2,
GLK1, GLK4, GNP1, GPD2, GPX2, GRE2, GYP7, HAL21, HAL22, HAT2, HET1, HGT20, HOC1, HOS1, HPA2, HXK1, IFD3, IFR2, INO1, IPK1, IPL1, ISA1, KIC1, LAB5, LAP3,
LIP4, LTP1, LYS14, MAE1, MCR1, MDL2, MDR1, MEC3, MED19, MED20, MED4, MET2, MIF2, MIM1, MNN21, MOB1, MRP8, MSO1, MXR1, NAB3, NAG1, NAG6, NAM2, NHX1, NUP,
NUP82, OPT8, ORM1, OYE2, PAD1, PBP2, PDX1, PDX3, PEP3, PEX11, PEX17, PEX22, PEX7, PFK1, PGA25, PGA48, PGA60, PGA61, PGK1, PHR3, PKH3, PLB2, PNC1, POP2, POX1,
PRN2, PRN4, PRO1, PRR2, PSA2, PST1, PTK2, RAD18, RAD52, RAP1, RAV2, RBR1, RCN1, RER2, RHR2, RIB5, RIM9, RPT4, RTA2, RVS162, RVS167, SAC6, SAL6, SAR1, SBA1,
SEC12, SEC20, SEC27, SEC5, SEC8, SEC9, SEO1, SER2, SHE3, SHE9, SHM2, SIP5, SKI8, SLY41, SMP2, SNF4, SNO1, SNZ1, SOU1, SPO11, SPT3, SRO77, SSK1, SSN3, STE23,
STF2, STV1, SUA72, SUR7, SWD3, SYN8, TAF4, TCO89, TEL1, TLO1, TLO10, TLO11, TLO13, TLO16, TLO34, TLO4, TLO5, TLO7, TLO8, TLO9, TPS1, TPS2, TRY5, TSM1, TYE7,
UCF1, VID27, VPS15, VPS20, VPS22, VPS36, VPS51, WSC2, XKS1, YHM2, YKU80, ZCF18, ZCF28, ZCF5

RNA-seq analysis - WT vs TF Deletion (indirect evidence; PMID 35107339). Strain pcz1. Condition: Grown overnight in a complete minimal medium minus uridine (CM-U) at 25°C. The cultures were treated with a vehicle control (100% ethanol). After 30 min of treatment, cells were harvested and frozen in RNAlater.Transcription factor gene deletion. Genes positively regulated (176):
ACO1, ALK6, ARF2, ATO6, ATP1, AXL2, BDF1, BFR1, C1_01180C_A, C1_01250W_A, C1_03460C_A, C1_04270C_A, C1_05480C_A, C1_06220C_A, C1_06480C_A, C1_07650W_A, C1_08830C_A, C1_08840W_A, C1_09240C_A, C1_11050W_A, C1_11860W_A, C1_12250C_A, C2_01750C_A, C2_02090W_A, C2_02130C_A,
ZRC1, C2_02750C_A, C2_05290C_A, C2_05860C_A, C2_06090W_A, C2_07190C_A, C2_07240C_A, C2_08450W_A, C3_02250C_A, C3_03110W_A, C3_03130C_A, C3_03460C_A, C3_04540C_A, C3_04840C_A, C3_05080W_A, C3_05380W_A, C3_05400C_A, C3_06660C_A, C3_07170C_A, C4_02080W_A, C4_03160C_A, C4_03490C_A, C4_04010W_A, C4_04190C_A, C4_04360W_A,
C4_04800W_A, MNN46, C5_00510W_A, C5_00850C_A, C5_01030W_A, C5_02330W_A, C5_03000C_A, C5_03210C_A, C5_03430W_A, C5_03770C_A, CMI1, C7_00880C_A, C7_01000C_A, C7_01170C_A, C7_02260W_A, C7_02280W_A, C7_03380W_A, C7_04060W_A, CAM1, CAM1-1, CCN1, CDR3, CFL4, CHS2, CIT1,
COX4, CRH12, FRK1, CR_03190C_A, SEC63, CR_04220C_A, CR_04280C_A, CR_04650W_A, CR_04730W_A, CR_05200C_A, CR_06230W_A, CR_06980W_A, CR_08480C_A, CR_10310W_A, CSP1, DCC1, DFI1, DPM3, DUT1, ECM33, EFB1, EFT2, ERG11, ERG24, ERG6,
EXG2, FAV1, FGR14, FMA1, FMO2, GCN4, GIN1, GSP1, GTT13, GUT1, HHF22, HMG1, HNT2, HOM6, HSP60, HTA3, IFH1, KAR2, KAR3, KAR9, KGD1, KIP3, KIP4, LDG3, LRG1,
MCM2, MNT2, MPS1, MTS1, MYO2, OAC1, PGA14, PGA26, PGA31, PGA6, PHO8, PHO89, PHR2, PMI1, PMT1, PMT2, PMT4, POL30, PRS, PTR2, RAC1, RCH1, RFC2, RGA2, RIM1,
RIM21, RNR21, RPP0, RPS13, RPS19A, RPS3, SAH1, SCS7, SDH12, SDH2, SEC61, SET1, SLF1, SMC3, SPF1, SPO22, SPO7, SRB1, SSA2, STE24, STE3, STT3, SUB2, TPO4, TUB2,
tV(AAC)1

RNA-seq analysis - WT vs TF Deletion (indirect evidence; PMID 35107339). Strain pcz1. Condition: Grown overnight in a complete minimal medium minus uridine (CM-U) at 25°C. The cultures were treated with 4 μM of calcium ionophore A23187. After 30 min of treatment, cells were harvested and frozen in RNAlater. Transcription factor gene deletion. Genes positively regulated (196):
AGC1, AMO1, ANT1, ARF2, ARF3, BEM3, BMT9, BUB1, C1_00270W_A, C1_00410C_A, C1_00460W_A, KRP1, C1_01080W_A, C1_02270C_A, C1_02470W_A, C1_04150C_A, C1_04340C_A, C1_04940C_A, C1_05520W_A, C1_05740C_A, C1_05990C_A, C1_06250W_A, C1_06340W_A, C1_06480C_A, C1_06870C_A,
C1_08140W_A, C1_10110W_A, C1_10890C_A, C1_10980W_A, C1_11390W_A, C1_12800W_A, C2_02090W_A, C2_02530W_A, C2_04340C_A, C2_04480W_A, C2_05510C_A, C2_05860C_A, C2_06320W_A, C2_07180W_A, C2_07240C_A, C2_09100C_A, C2_09680W_A, C2_10200W_A, C3_00440W_A, C3_00620C_A, C3_01260C_A, C3_01420C_A, C3_02270W_A, YSY6, C3_02720W_A,
C3_03460C_A, C3_04540C_A, C3_04630W_A, C3_04650W_A, C3_05080W_A, C3_05880C_A, C3_06560W_A, C3_06670C_A, C4_00190W_A, C4_00910C_A, C4_00920C_A, CAC1, C4_02930W_A, C4_03080W_A, C4_03160C_A, C4_04230W_A, C4_04250W_A, C4_04620C_A, C4_04980W_A, C4_05000W_A, C5_00510W_A, C5_01470C_A, C5_01900C_A, C5_02640W_A, RUT1,
C5_03210C_A, C5_04790C_A, C7_01500W_A, C7_02260W_A, C7_02280W_A, C7_03140W_A, C7_04120W_A, CAN2, CAT2, CCN1, CDC10, CDC11, CDC12, CDC3, CDR3, CFL4, CFL5, COQ5, CRC1, CR_01490C_A, CR_06020W_A, CR_06980W_A, CR_07680C_A, CR_09050C_A, CR_10610C_A,
CSA1, CSA2, CSP1, CTR1, DAD2, DDC1, DEM1, DFI1, DIT2, DPM1, DUR3, ERP5, ERV29, FAA2, FAA2-1, FAA21, FAV1, FAV2, FGR14, FMO1, FMO2, FOX2, FRE30, FRE7, FRP1,
GAP2, GIN4, GIT3, GSL2, GST3, GUT1, HAP3, HGT20, HNT2, HSX11, HTA3, HYR1, IFM1, IHD1, KAR9, KIP3, LIP6, LYS12, LYS9, MCD4, MCT1, MNN26, MNT3, NUF2, NUP,
OAC1, OPT1, OPT4, PGA26, PGA31, PGA4, PGA58, PLB4.5, PMI1, PMS1, PMT1, PMT2, PMT4, POL93, POX1-3, PRM9, PRS, PSY2, RAD51, RBT4, RFC2, RGA2, RIM1, RNR21, SAP7,
SAP99, SAS3, SEC61, SEF1, SEP7, SFI1, SMC2, SMC3, SNF5, SOD3, SOD4, SPC3, SPC34, SWI6, TIM13, TPM2, TRR1, WBP1, WOR3, ZCF19, ZCF20

RNA-seq analysis - WT vs TF Deletion (indirect evidence; PMID 38980069). Strain SC5314. Condition: BPS: Cells were pre-cultured in liquid YPD (2% dextrose, 2% Bacto peptone, 1% yeast extract) rotating at 75 rpm at 30°C overnight. Cells were inoculated into 25 mL of pre-warmed (37°C) YPD + 500 µM BPS (bathophenanthrolinedisulfonate; iron chelator) at an initial OD600 of 0.2. Cultures were grown for 4 h with vigorous shaking (225 rpm) at 37°C, then harvested by vacuum filtration and immediately frozen at -80°C. Genes positively regulated (1831):
AAF1, AAH1, AAT1, ABG1, ABP2, ACE2, ACF2, ACO1, ACT1, ADAEC, ADH1, ADH2, ADH3, ADP1, AFG1, AFT2, AGC1, AGE1, AHP1, AHP2, AHR1, AKR1, ALG1, ALG11, ALG6,
ALG7, ALO1, ALP1, ALS2, ALS3, ALS4, ALS5, ALS6, ALS7, ALS9, AMN1, AMS1, ANP1, APE3, APL4, APM1, APR1, AQY1, ARC18, ARC40, ARF1, ARF2, ARH2, ARL1, ARL3,
ARO80, ARO9, ARP3, ARP4, ARP8, ARP9, ASC1, ASE1, ASH1, ASK1, ASM3, ASR1, ATG9, ATM1, ATO1, ATO9, ATP1, ATP14, ATP16, ATP17, ATP18, ATP2, ATP3, ATP4, ATP5,
ATP7, ATS1, ATX1, AUR1, AVT1, AVT7, AXL2, AYR2, BCR1, BDF1, BEM1, BEM2, BET2, BFA1, BLP1, BMH1, BMT1, BMT3, BMT4, BMT5, BMT7, BMT9, BNI4, BOI2, BPH1,
BRE1, BRG1, BRN1, BUB1, BUD14, BUD2, BUD20, BUD5, BUD7, BUR2, C1_00020C_A, C1_00190C_A, C1_00210C_A, C1_00270W_A, C1_00310W_A, NAA25, C1_00660C_A, C1_00790W_A, C1_00810W_A, TRI1, C1_00920W_A, KRP1, C1_01130W_A, GAC1, C1_01210W_A,
C1_01250W_A, C1_01300W_A, C1_01360C_A, HOT1, C1_01400C_A, C1_01460W_A, C1_01470W_A, C1_01510W_A, NRI2, C1_01840C_A, C1_01850C_A, C1_01860W_A, C1_01890C_A, C1_01930W_A, C1_01950C_A, C1_02000W_A, C1_02060W_A, C1_02100W_A, C1_02210W_A, C1_02220C_A, C1_02270C_A, C1_02370C_A, C1_02410C_A, PMP5, C1_02740C_A,
RSC2, C1_02830W_A, C1_02960C_A, C1_02970W_A, C1_03040W_A, C1_03050W_A, TCB3, C1_03120W_A, C1_03150C_A, C1_03170C_A, C1_03180W_A, C1_03400W_A, C1_03410W_A, SIP3, C1_03600W_A, C1_03870C_A, C1_04110W_A, C1_04150C_A, C1_04180W_A, BST1, C1_04200C_A, C1_04280C_A, C1_04340C_A, C1_04350C_A, C1_04360C_A,
C1_04470C_A, C1_04620W_A, NEO1, C1_04640W_A, C1_04780C_A, C1_04840C_A, C1_04860W_A, C1_04930C_A, C1_04940C_A, C1_04990C_A, C1_05120W_A, C1_05220C_A, C1_05320C_A, C1_05360C_A, C1_05390C_A, C1_05420W_A, C1_05540C_A, C1_05550C_A, C1_05630C_A, RSC9, C1_05920W_A, C1_05930C_A, SKY1, C1_06190C_A, C1_06250W_A,
C1_06270W_A, C1_06320W_A, C1_06340W_A, C1_06480C_A, C1_06500W_A, C1_06590C_A, C1_06600W_A, C1_06700W_A, C1_06720C_A, C1_06820W_A, C1_06870C_A, C1_07010W_A, C1_07060C_A, C1_07160C_A, C1_07340W_A, C1_07360W_A, C1_07440W_A, C1_07650W_A, C1_07780W_A, C1_07810C_A, C1_08150C_A, SFH1, C1_08440C_A, C1_08680C_A, C1_08700W_A,
C1_08710W_A, C1_08730W_A, C1_08760W_A, C1_08770W_A, C1_08800W_A, C1_08860C_A, C1_08900W_A, C1_09000W_A, C1_09070W_A, C1_09110W_A, MNN47, C1_09220W_A, C1_09280W_A, C1_09340C_A, C1_09350W_A, C1_09430W_A, C1_09620C_A, C1_09750W_A, C1_09790C_A, C1_10080W_A, C1_10090C_A, C1_10170W_A, C1_10230C_A, C1_10240C_A, C1_10310W_A,
C1_10320W_A, C1_10330C_A, C1_10340W_A, C1_10540C_A, TCB1, C1_10690W_A, C1_10910C_A, C1_10920W_A, C1_10960W_A, C1_10970W_A, C1_11140W_A, C1_11200W_A, C1_11250W_A, C1_11270W_A, C1_11320C_A, C1_11510C_A, YSF3, C1_11720W_A, C1_11730W_A, C1_11850W_A, C1_11930W_A, C1_11940C_A, C1_11960C_A, CWP419, C1_12140W_A,
C1_12350W_A, C1_12370W_A, C1_12430W_A, C1_12580W_A, C1_12740W_A, C1_12750C_A, C1_12800W_A, C1_12870C_A, C1_12920C_A, C1_13100W_A, C1_13240W_A, C1_13260W_A, C1_13280C_A, CGA1, C1_13330C_A, C1_13490C_A, C1_13560W_A, C1_13650C_A, C1_13690C_A, C1_13810W_A, SMF13, ATG12, C1_14060W_A, C1_14080W_A, C1_14180W_A,
C1_14200W_A, RSC8, C1_14320C_A, C1_14350W_A, AEP3, C1_14520W_A, C1_14550C_A, C1_14580C_A, C2_00060C_A, C2_00180C_A, C2_00190C_A, C2_00320W_A, RSC58, C2_00620C_A, C2_00630C_A, C2_00690W_A, C2_00740C_A, C2_00790C_A, RSC4, C2_00860C_A, C2_00870W_A, VPS54, C2_01340W_A, NRI1, ENT2,
C2_01440C_A, C2_01680C_A, C2_01750C_A, C2_01900C_A, C2_01960C_A, C2_02000W_A, C2_02040W_A, C2_02050C_A, C2_02090W_A, C2_02110C_A, C2_02170W_A, ZRT3, C2_02190C_A, ZRC1, C2_02260W_A, C2_02390W_A, VAM6, C2_02500W_A, SDH8, C2_02870W_A, C2_03210W_A, C2_03340W_A, C2_03490C_A, C2_03570C_A, C2_03760C_A,
SNF6, C2_04130W_A, C2_04180C_A, C2_04330C_A, C2_04340C_A, C2_04380C_A, C2_04400W_A, C2_04410W_A, C2_04480W_A, C2_04490W_A, C2_04620W_A, C2_04730W_A, C2_04740C_A, C2_04780W_A, C2_04870C_A, C2_05040C_A, C2_05060C_A, C2_05130W_A, C2_05330C_A, C2_05380W_A, C2_05570C_A, C2_05580W_A, C2_05800C_A, C2_05850C_A, C2_06260W_A,
C2_06270W_A, C2_06280C_A, C2_06440C_A, C2_06570C_A, C2_06630C_A, C2_06740W_A, C2_06770W_A, C2_06920C_A, C2_07000W_A, C2_07010W_A, C2_07040W_A, SNF12, C2_07140W_A, C2_07180W_A, C2_07200W_A, C2_07290W_A, C2_07370W_A, C2_07390C_A, C2_07420W_A, C2_07650C_A, C2_07720C_A, C2_07740W_A, C2_07760W_A, C2_07770C_A, C2_07810W_A,
C2_08020C_A, C2_08090W_A, C2_08160C_A, YCK22, C2_08320C_A, C2_08330W_A, C2_08450W_A, C2_08630C_A, C2_08660C_A, C2_08720W_A, IRF1, C2_08910C_A, C2_08990C_A, C2_09050C_A, C2_09100C_A, C2_09280C_A, C2_09420W_A, RHA1, C2_09610W_A, C2_09620W_A, C2_09680W_A, C2_09690C_A, C2_09760W_A, C2_09780C_A, C2_09820W_A,
C2_09960W_A, C2_10010C_A, C2_10050W_A, C2_10070W_A, MET32, C2_10300C_A, C2_10320C_A, MIG2, C2_10600W_A, C2_10650W_A, C2_10720C_A, C2_10790C_A, C2_10810W_A, C2_10860C_A, C2_10870W_A, C3_00010C_A, C3_00030C_A, C3_00100W_A, C3_00160C_A, C3_00170C_A, C3_00230C_A, C3_00470W_A, C3_00530C_A, C3_00570C_A, C3_00630W_A,
C3_00640W_A, C3_00660W_A, EIS1, C3_00890C_A, C3_00910W_A, C3_01020W_A, C3_01070C_A, C3_01140W_A, C3_01150C_A, C3_01180C_A, C3_01190C_A, C3_01220W_A, C3_01260C_A, C3_01280W_A, C3_01590W_A, C3_01670W_A, C3_01720C_A, C3_01800C_A, C3_01820W_A, PAL1, PMP3, C3_01940C_A, C3_01950C_A, C3_02140C_A, C3_02210C_A,
C3_02250C_A, C3_02330C_A, C3_02360C_A, STH1, YSY6, C3_02570W_A, C3_02630C_A, C3_02660W_A, C3_02690C_A, C3_02710W_A, NSG2, BET5, C3_03080W_A, C3_03110W_A, C3_03230C_A, DNF1, C3_03380W_A, C3_03410C_A, C3_03510C_A, C3_03670W_A, C3_03680W_A, C3_03740W_A, C3_03760W_A, C3_04230W_A, C3_04260W_A,
C3_04360W_A, C3_04420W_A, C3_04590W_A, C3_04650W_A, C3_04690C_A, C3_04720C_A, C3_04840C_A, NUS1, C3_05060W_A, C3_05150W_A, C3_05250C_A, C3_05320W_A, C3_05400C_A, RTK1, C3_05430W_A, C3_05860C_A, C3_05880C_A, C3_06150W_A, C3_06350W_A, C3_06420C_A, C3_06440W_A, C3_06550C_A, C3_06560W_A, C3_06670C_A, C3_06680C_A,
C3_06700C_A, C3_06710W_A, C3_06730W_A, C3_06750W_A, TAF12, C3_06990W_A, C3_07070C_A, C3_07100C_A, C3_07110W_A, C3_07140C_A, C3_07280C_A, C3_07370W_A, C3_07460W_A, EVP1, C3_07650C_A, C3_07740W_A, C3_07840C_A, VMA6, C4_00050W_A, C4_00070C_A, C4_00170W_A, C4_00190W_A, C4_00410W_A, C4_00420C_A, C4_00770C_A,
YPP1, C4_00800W_A, C4_00840W_A, C4_00950C_A, SMF11, C4_01220C_A, C4_01230C_A, C4_01280C_A, C4_01290W_A, C4_01310W_A, C4_01460C_A, C4_01560C_A, C4_01660W_A, C4_01720C_A, C4_01860C_A, GPI14, C4_02160C_A, C4_02400C_A, C4_02420C_A, C4_02430W_A, C4_02450W_A, C4_02460W_A, C4_02510W_A, C4_02520C_A, C4_02570C_A,
C4_02580W_A, C4_02690W_A, C4_02720C_A, C4_02920W_A, C4_02960W_A, C4_03000C_A, C4_03050C_A, C4_03190W_A, C4_03290W_A, CPD2, AIF1, C4_03500C_A, C4_03580W_A, C4_03700W_A, C4_03960W_A, C4_03990C_A, C4_04190C_A, C4_04200C_A, C4_04230W_A, C4_04250W_A, C4_04380C_A, C4_04390W_A, C4_04510W_A, C4_04620C_A, C4_04760C_A,
C4_04980W_A, C4_05080C_A, C4_05180C_A, C4_05220C_A, C4_05340W_A, C4_05350W_A, C4_05380C_A, C4_05590W_A, SEG1, C4_05790W_A, C4_05800C_A, C4_05810W_A, C4_05900C_A, MZT1, C4_06090C_A, NUM11, C4_06140C_A, C4_06170C_A, C4_06240W_A, C4_06280C_A, C4_06290W_A, C4_06370C_A, C4_06420W_A, C4_06440C_A, C4_06450W_A,
CCJ1, C4_06660W_A, C4_06770W_A, MNN46, C4_07080C_A, BRR2, C4_07130W_A, C4_07240W_A, C5_00140C_A, EIP1, C5_00380W_A, C5_00390C_A, C5_00400C_A, C5_00580W_A, C5_00800C_A, C5_00840W_A, C5_01110W_A, C5_01220W_A, C5_01230C_A, C5_01260W_A, C5_01350W_A, C5_01410C_A, C5_01420W_A, C5_01440C_A, C5_01470C_A,
C5_01590W_A, C5_02310C_A, C5_02330W_A, C5_02350C_A, C5_02360C_A, C5_02450W_A, C5_02520W_A, C5_02620C_A, C5_02640W_A, C5_02680W_A, C5_02730C_A, C5_02800C_A, C5_02810W_A, C5_02850W_A, SPT8, C5_03000C_A, SNU66, C5_03100C_A, C5_03120W_A, C5_03170C_A, C5_03260C_A, C5_03300C_A, C5_03430W_A, C5_03440W_A, C5_03460C_A,
C5_03480C_A, C5_03490C_A, C5_03510C_A, C5_03550W_A, C5_03560W_A, C5_03570W_A, C5_03710C_A, C5_03800W_A, C5_03930C_A, C5_03960W_A, CWC25, C5_04120C_A, C5_04150C_A, C5_04330W_A, C5_04340W_A, C5_04410C_A, C5_04460C_A, C5_04470C_A, C5_04480C_A, C5_04540C_A, C5_04640C_A, C5_04860C_A, C5_04890C_A, C5_04960W_A, C5_05000C_A,
C5_05020C_A, C5_05040W_A, C5_05070W_A, C5_05200C_A, C5_05210W_A, RHT1, C6_00230W_A, C6_00240C_A, C6_00250W_A, C6_00260W_A, C6_00270W_A, C6_00290W_A, C6_00310W_A, C6_00400C_A, C6_00560W_A, C6_00660C_A, C6_00710W_A, C6_00730W_A, C6_00800C_A, C6_00890W_A, C6_00930C_A, C6_01040C_A, C6_01120C_A, C6_01200W_A, C6_01210W_A,
C6_01220C_A, C6_01330C_A, C6_01340C_A, C6_01450C_A, C6_01460C_A, C6_01470W_A, C6_01480W_A, PMP1, C6_01540C_A, C6_01550C_A, C6_01560W_A, C6_01590W_A, C6_01750C_A, C6_01780C_A, C6_01850W_A, C6_01880W_A, C6_02020C_A, SLM2, C6_02090C_A, C6_02160W_A, C6_02200C_A, C6_02210W_A, C6_02300C_A, C6_02310W_A, C6_02330W_A,
C6_02350C_A, C6_02420W_A, C6_02430W_A, C6_02470W_A, C6_02480W_A, C6_02530C_A, C6_02560W_A, VPS9, C6_02650C_A, C6_02720C_A, C6_02930W_A, C6_02970C_A, C6_03040C_A, C6_03090W_A, C6_03130W_A, C6_03150C_A, C6_03220W_A, C6_03290W_A, C6_03370W_A, C6_03380W_A, C6_03420W_A, C6_03800C_A, C6_03820C_A, C6_03990C_A, C6_04110W_A,
C6_04140C_A, C6_04190C_A, C6_04280W_A, C6_04320C_A, C6_04340W_A, C6_04370W_A, C6_04400W_A, C6_04410C_A, C6_04420W_A, C6_04560W_A, C7_00010C_A, C7_00070C_A, C7_00150W_A, C7_00160C_A, C7_00190W_A, C7_00230W_A, C7_00250C_A, C7_00260C_A, C7_00350C_A, C7_00380W_A, C7_00410C_A, C7_00420C_A, C7_00430W_A, CTR9, C7_00590W_A,
C7_00610C_A, INP52, C7_00790W_A, C7_00810W_A, C7_00840C_A, GDA100, C7_00880C_A, C7_00920C_A, KEX1, C7_01000C_A, C7_01100C_A, C7_01230C_A, C7_01320W_A, C7_01400C_A, C7_01500W_A, C7_01510W_A, C7_01680C_A, C7_01710W_A, C7_01720W_A, MCP1, C7_01910C_A, C7_01950W_A, C7_02190W_A, C7_02290W_A, C7_02470C_A,
LSM4, C7_02520W_A, C7_02530C_A, C7_02540W_A, C7_02630W_A, C7_02780W_A, SAP190, C7_03050W_A, C7_03160W_A, C7_03200C_A, C7_03400C_A, C7_03410C_A, C7_03480W_A, C7_03500W_A, C7_03560W_A, C7_03580C_A, C7_03590C_A, SDD3, C7_03620C_A, C7_03660C_A, C7_03830C_A, C7_03840W_A, C7_04280C_A, SYF2, CAM1,
CAN3, CAP4, CAS4, CBF1, CBR1, CCC2, CCR4, CDC10, CDC11, CDC13, CDC14, CDC3, CDC34, CDC47, CDC5, CDC50, CDC54, CDH1, CDR1, CDR2, CDR4, CEF1, CEK1, CFL1, CFL11,
CFL2, CFL4, CFL5, CGT1, CHC1, CHL4, CHO2, CHS1, CHS2, CHS4, CHS6, CHS7, CHT1, CHT2, CHT3, CIRT4B, CKA1, CLA4, CLB2, CLC1, CMK2, CNB1, CNH1, COF1, COG4,
COI1, CPH1, CPH2, CPP1, CPY1, CRD2, CRH11, CRH12, CRK1, CRL1, CRN1, CRZ1, CR_00160C_A, CR_00310C_A, CR_00350W_A, CR_00600C_A, CR_00690C_A, CR_00750C_A, CR_00910W_A, CR_00990W_A, CR_01070W_A, CR_01080W_A, CR_01220W_A, CR_01260W_A, CR_01280C_A,
CR_01320C_A, NNF1, CR_01380W_A, CR_01420W_A, GPI15, CR_01490C_A, CR_01630C_A, CR_01670W_A, CR_01720W_A, BIO4, CR_02030C_A, CR_02120C_A, FRK1, CR_02340W_A, CR_02380C_A, CR_02420W_A, CR_02460W_A, CR_02500W_A, CR_02510W_A, CR_02610C_A, CR_02670C_A, CR_02680W_A, CR_02800C_A, CR_02930W_A, CR_03000C_A,
CR_03020C_A, CR_03130W_A, CR_03180W_A, VHT1, CR_03310C_A, CR_03360W_A, CR_03410W_A, CR_03540W_A, CR_03580C_A, CR_03600C_A, CR_03690W_A, CR_03700C_A, TAF12L, CR_03930C_A, CR_04020C_A, SEC63, CR_04220C_A, CR_04330W_A, CR_04450C_A, CR_04760C_A, CR_04770C_A, CR_04850C_A, CR_05030W_A, CR_05330W_A, CR_05370W_A,
CR_05680C_A, CR_05700C_A, CR_05750W_A, CR_05800C_A, CR_05840W_A, CR_05970C_A, CR_05980W_A, CR_06010W_A, CR_06060W_A, CR_06070W_A, CR_06170W_A, CR_06230W_A, CR_06250W_A, CR_06260W_A, CR_06380C_A, CR_06430W_A, HRD1, CR_06500C_A, CR_06510W_A, ICE2, CR_06690C_A, SPC97, CR_06780W_A, CR_06850C_A, CR_06920W_A,
ORC5, CR_07120C_A, CR_07140C_A, CR_07220C_A, CR_07230W_A, CR_07350W_A, CR_07370W_A, CR_07460C_A, CR_07470W_A, CR_07660C_A, CR_07690W_A, CR_07780W_A, CR_07850W_A, CR_07920W_A, CR_08310C_A, CR_08450C_A, CR_08470W_A, CR_08620C_A, CR_08710W_A, CR_08720W_A, CR_08920W_A, SLP3, CR_09040W_A, CR_09050C_A, CR_09060W_A,
CR_09070C_A, CR_09090C_A, CR_09110C_A, CR_09140C_A, CR_09150W_A, CR_09190C_A, CR_09230C_A, CR_09410W_A, CR_09440C_A, CR_09490W_A, CR_09510C_A, CR_09530C_A, CR_09580C_A, CR_09840C_A, GNP2, CR_09990W_A, CR_10020C_A, CR_10060W_A, CR_10500C_A, CR_10600C_A, CR_10730C_A, CR_10770W_A, CR_10800C_A, SMD1, CSA1,
CSA2, CSE4, CSH3, CSR1, CST20, CTA3, CTA7, CTA8, CTA9, CTM1, CTP1, CTR1, CTR2, CUP5, CUP9, CWH41, CWH43, CWT1, CYS4, CZF1, DAD1, DAD3, DAD4, DAG7, DAL81,
DAM1, DAO1, DAP2, DBF2, DBP3, DCK1, DCK2, DCW1, DDR48, DEF1, DFI1, DHH1, DOT1, DOT5, DPM1, DPM2, DPM3, DPP2, DPP3, DSE1, DUO1, DYN1, EAF7, EAP1, EBP7,
ECE1, ECM21, ECM22, ECM3, ECM33, ECM331, ECM39, ECM4, EFG1, EHT1, ELF1, EMC9, EMP70, ENA21, ENG1, ENO1, ENT3, ERD1, ERF1, ERG13, ERG2, ERG3, ERG4, ERO1, ERV29,
ERV46, ESA1, ESS1, EST1, EXG2, EXM2, EXO1, EXO70, EXO84, FAA2, FAD1, FAR1, FAV1, FAV2, FAV3, FBP1, FCR1, FCR3, FCY2, FCY21, FCY24, FDH1, FEN1, FEN12, FET31,
FET34, FET99, FGR14, FGR22, FGR23, FGR24, FGR29, FGR32, FGR34, FGR41, FGR44, FGR47, FGR6-1, FGR6-10, FGR6-3, FGR6-4, FHL1, FKH2, FLC1, FLC2, FLC3, FLO8, FLO9, FLU1, FMP27,
FRE30, FRE7, FRE9, FRP1, FRP2, FRP6, FTH1, FTR1, FUM12, GAC2, GAL1, GAL10, GAL102, GAL4, GAL7, GAP2, GAP4, GAT1, GCA1, GCA2, GCF1, GCN2, GCR3, GDB1, GDE1,
GDH3, GDI1, GDS1, GDT1, GEA2, GGA2, GIN4, GLC3, GLC7, GLG2, GLK1, GLK4, GND1, GPA2, GPD1, GPH1, GPI1, GPI13, GPR1, GPX1, GPX2, GRF10, GSC1, GSG1, GSL1,
GSY1, GUK1, GUP1, GUT2, GVP36, GYP2, GYP5, HAC1, HAP2, HAP3, HAP43, HAP5, HAT1, HCM1, HDA1, HET1, HEX1, HGC1, HGT1, HGT13, HGT14, HGT19, HGT20, HGT3, HGT4,
HGT5, HGT6, HGT7, HGT8, HGT9, HHF1, HHF22, HHO1, HHT2, HHT21, HIR1, HIS1, HMO1, HMX1, HOC1, HOF1, HPA2, HRR25, HSL1, HSP31, HST1, HST3, HTA1, HTA2, HTA3,
HTB1, HUT1, HWP1, HXK2, HXT5, HYR1, HYR3, IDH1, IDH2, IFD3, IFF3, IFF5, IFF9, IFM3, IFU5, IHD1, IHD2, INN1, INP51, INT1, IPT1, IQG1, IRA2, IRO1, IST2,
ISU1, JEM1, KAR2, KAR9, KCH1, KCS1, KEL1, KEM1, KEX2, KIN2, KIN3, KIP1, KIP2, KIP3, KIP4, KIS1, KIS2, KNS1, KRE1, KRE6, KRE9, LAP3, LAP4, LDG3, LEA1,
LEM3, LHS1, LPI9, LPT1, LRG1, LRO1, LSC1, LSC2, LSM6, LSP1, LTE1, LYS143, MAD2, MAE1, MAF1, MAL2, MAL31, MBP1, MCA1, MCD1, MCD4, MCM1, MCM2, MCM3, MDG1,
